Diltiazem
Homo sapiens, Comparative Toxicogenomics Database, MeSH D004110

Diltiazem affects the expression of mRNA:
- HLA-B, HLA-DPA1, HLA-DRB1 (PMID 25811541)

Diltiazem results in decreased activity of protein:
- CYP3A4 (PMID 22652334)
- HSF1 (PMID 34170685)

Diltiazem results in decreased expression of mRNA:
- IL12A, IL12B (PMID 15652234)

Diltiazem affects the localization of protein:
- NFKB1 (PMID 15652234)

Diltiazem results in increased expression of protein:
- REN (PMID 2222951)

Interactions in context:
- Diltiazem inhibits the reaction [ABCB1 protein results in increased transport of Digoxin] (PMID 11895100)
- ADRB1 protein polymorphism affects the susceptibility to Diltiazem (PMID 22192668)
- CYP3A4 protein affects the metabolism of Diltiazem (PMID 15286053)
- CYP3A4 protein results in decreased methylation of Diltiazem (PMID 15499178)
- Diltiazem inhibits the reaction [CYP3A4 protein results in increased hydroxylation of Midazolam] (PMID 22652334)
- Diltiazem inhibits the reaction [CYP3A4 protein results in increased hydroxylation of Testosterone] (PMID 22652334)
- Diltiazem inhibits the reaction [CYP3A4 protein results in increased oxidation of 7-benzyloxy-4-trifluoromethylcoumarin] (PMID 19299527)
- potassium ferricyanide inhibits the reaction [Diltiazem inhibits the reaction [CYP3A4 protein results in increased hydroxylation of Midazolam]] (PMID 22652334)
- potassium ferricyanide inhibits the reaction [Diltiazem inhibits the reaction [CYP3A4 protein results in increased hydroxylation of Testosterone]] (PMID 22652334)
- potassium ferricyanide inhibits the reaction [Diltiazem results in decreased activity of CYP3A4 protein] (PMID 22652334)
- potassium ferricyanide promotes the reaction [Diltiazem inhibits the reaction [CYP3A4 protein results in increased hydroxylation of Midazolam]] (PMID 22652334)
- potassium ferricyanide promotes the reaction [Diltiazem inhibits the reaction [CYP3A4 protein results in increased hydroxylation of Testosterone]] (PMID 22652334)
- CYP3A5 protein affects the metabolism of Diltiazem (PMID 16024008)
- CYP3A5 protein polymorphism affects the metabolism of Diltiazem (PMID 16024008)
- CYP3A5 protein results in decreased methylation of Diltiazem (PMID 15499178)
- Diltiazem inhibits the reaction [Lipopolysaccharides results in increased expression of IL12A mRNA] (PMID 15652234)
- Diltiazem inhibits the reaction [Lipopolysaccharides results in increased expression of [IL12A protein binds to IL12B protein]] (PMID 15652234)
- Diltiazem inhibits the reaction [[NFKB1 protein binds to RELA protein] which binds to IL12A promoter] (PMID 15652234)
- Diltiazem inhibits the reaction [Lipopolysaccharides results in increased expression of IL12B mRNA] (PMID 15652234)
- Diltiazem inhibits the reaction [[NFKB1 protein binds to RELA protein] which binds to IL12B promoter] (PMID 15652234)
- Diltiazem inhibits the reaction [KCNK10 protein results in increased transport of Potassium] (PMID 16075240)
- Diltiazem inhibits the reaction [KCNK2 protein results in increased transport of Potassium] (PMID 16075240)
- [Diltiazem co-treated with Lipopolysaccharides] affects the localization of NFKB1 protein (PMID 15652234)
- Diltiazem results in decreased activity of [NFKB1 protein binds to RELA protein] (PMID 15652234)
- Diltiazem inhibits the reaction [SLC22A1 protein results in increased uptake of 1-Methyl-4-phenylpyridinium] (PMID 21641380)
- Diltiazem inhibits the reaction [SLC22A4 protein results in increased uptake of Tetraethylammonium] (PMID 21641380)

Effects on cell and tissue processes:
- Diltiazem results in decreased cardiac muscle cell contraction, in Induced Pluripotent Stem Cells, Myocytes, Cardiac (PMID 25538221)
- Diltiazem results in decreased cell death, in Gingiva, Fibroblasts, Cells, Cultured (PMID 11245857)
- Diltiazem results in decreased cell population proliferation, in Retina, Retinal Pigment Epithelium, Cells, Cultured (PMID 9702177)
- Diltiazem results in decreased cell population proliferation, in Blood Vessels, Myocytes, Smooth Muscle (PMID 14764344)
- Diltiazem inhibits the reaction [3-(2-hydroxy-4-(1,1-dimethylheptyl)phenyl)-4-(3-hydroxypropyl)cyclohexanol results in decreased cellular metabolic process], in Muscles, Cell Line, Tumor (PMID 33174160)
- Diltiazem results in decreased cellular metabolic process, in Hep G2 Cells (PMID 36617552)
- Diltiazem results in decreased cellular metabolic process, in Hepatocytes, Cell Line, Tumor (PMID 36617552)
- Diltiazem results in decreased glomerular filtration, in Kidney Glomerulus (PMID 8348391)
- Diltiazem results in decreased hexokinase activity, in Erythrocytes (PMID 28266800)
- Diltiazem inhibits the reaction [citronellal results in increased positive regulation of calcium ion import across plasma membrane], in Hepatocytes, Cell Line, Tumor (PMID 25513961)
- Diltiazem results in decreased positive regulation of cyclic nucleotide-gated ion channel activity, in Hepatocytes, Cell Line, Tumor (PMID 25513961)
- Diltiazem promotes the reaction [Nitroglycerin results in decreased regulation of blood pressure], in Cardiovascular System (PMID 6430077)
- Diltiazem results in decreased regulation of blood pressure, in Arteries (PMID 2975926)
- Diltiazem results in decreased regulation of blood pressure, in Cardiovascular System (PMID 10915232, 1888248, 2289216)
- Diltiazem results in decreased regulation of blood pressure, in Blood Vessels (PMID 1790542, 8348391)
- [Enalapril co-treated with Diltiazem] results in decreased regulation of blood pressure, in Cardiovascular System (PMID 9004108)
- Diltiazem affects regulation of cardiac muscle cell contraction, in Pluripotent Stem Cells, Myocytes, Cardiac (PMID 25237062)
- Diltiazem affects regulation of heart rate, in Heart (PMID 2296878, 2574640)
- [Diltiazem co-treated with Digitoxin] results in decreased regulation of heart rate, in Heart (PMID 1307536)
- Diltiazem results in decreased regulation of heart rate, in Heart (PMID 10778687, 10915232, 11319569)
- [Propranolol co-treated with Diltiazem] results in decreased regulation of heart rate, in Heart (PMID 2897903)
- Diltiazem inhibits the reaction [Digoxin results in increased vasoconstriction] (PMID 3429059)
- Diltiazem inhibits the reaction [Endothelins results in increased vasoconstriction], in Skin (PMID 8759071)
- Diltiazem promotes the reaction [Norepinephrine results in increased vasoconstriction], in Forearm, Blood Vessels (PMID 2053555)
- Diltiazem results in decreased vasoconstriction, in Blood Vessels (PMID 3131874)
- Diltiazem affects vasodilation, in Kidney, Blood Vessels (PMID 3154672)
- Diltiazem results in increased vasodilation, in Skin (PMID 8759071)
- Diltiazem results in increased vasodilation (PMID 8752192)
